Glycosaminoglycan degradation
Source: KEGG, through Pathway Commons. Organism: Homo sapiens.
Linked maps: Glycosaminoglycan biosynthesis - heparan sulfate
The pairs below are inferred automatically from reactions and complexes. Any citations are for those, not for the pair itself.

Binary relations derived from the pathway's reactions:
ARSB catalyses a step that precedes the step catalysed by HYAL1.
GALNS catalyses a step that precedes the step catalysed by GLB1 [PMID 39554, 1755850, 1794986, 1953646, 2111707, 3143362 and 6 more].
GLB1 catalyses a step that precedes the step catalysed by GNS [PMID 1463457, 1907800, 1928092, 3196333, 5822067, 12573255 and 3 more]; HEXA [PMID 39554, 1755850, 1794986, 1953646, 2111707, 3143362 and 10 more].
GNS catalyses a step that precedes the step catalysed by HEXA [PMID 1463457, 2522679, 2848800, 2970528, 2971395, 3196333 and 5 more].
GUSB catalyses a step that precedes the step catalysed by GNS.
HGSNAT catalyses a step that precedes the step catalysed by NAGLU.
Each of HPSE, HPSE2 catalyses a step that precedes the step catalysed by IDS.
IDS catalyses a step that precedes the step catalysed by IDUA [PMID 1301196, 1301941, 1946389, 2122463, 7951228, 10466419].
IDUA catalyses a step that precedes the step catalysed by ARSB, HYAL1; SGSH [PMID 1946389, 7493035, 9285796, 9401012, 9554748, 9744479 and 1 more].
SGSH catalyses a step that precedes the step catalysed by HGSNAT [PMID 7493035, 9285796, 17397050, 18024218, 19823584, 20583299].
Each of acetyl-CoA, leucomycin is consumed under control of HGSNAT.
Each of leukotriene E4, leucocyanidin is consumed under control of IDUA.
leukotriene A4 is consumed under control of NAGLU.
leukotriene F4 is consumed under control of HYAL1.
Each of leucyl group, beta-L-IdopA2S-(1->3)-beta-D-GalpNAc4S-(1->4)-beta-D-GlcpA-(1->3)-beta-D-GalpNAc4S is consumed under control of IDS.
beta-D-Galp6S-(1->4)-beta-D-GlcpNAc6S-(1->3)-beta-D-Galp-(1->4)-beta-D-GlcpNAc6S-(1->3)-D-Galp is consumed under control of GALNS [PMID 16287098].
beta-D-Galp-(1->4)-beta-D-GlcpNAc6S-(1->3)-beta-D-Galp-(1->4)-beta-D-GlcpNAc6S-(1->3)-D-Galp is consumed under control of GLB1 [PMID 1907800, 1928092, 5822067, 7586649, 11511921, 12393180 and 1 more].
beta-D-GlcpNAc6S-(1->3)-beta-D-Galp-(1->4)-beta-D-GlcpNAc6S-(1->3)-D-Galp is consumed under control of GNS [PMID 1463457, 3196333, 12573255, 16990043, 17998446, 20232353]; HEXA.
beta-D-GlcpNAc-(1->3)-beta-D-Galp-(1->4)-beta-D-GlcpNAc6S-(1->3)-D-Galp is consumed under control of HEXA [PMID 2522679, 2848800, 2970528, 2971395, 3362213, 3375249 and 2 more].
beta-D-GalpNAc4S-(1->4)-beta-D-GlcpA-(1->3)-beta-D-GalpNAc4S is consumed under control of ARSB, HYAL1.
alpha-D-GlcNAc6S-(1->4)-D-GlcA is consumed under control of GNS.
beta-D-GlcA-(1->4)-alpha-D-GlcNAc6S-(1->4)-D-GlcA is consumed under control of GUSB.
Each of acetyl-CoA, leucomycin is used to produce coenzyme A, leukotriene A4.
leukotriene E4 is used to produce L-idopyranuronic acid, beta-D-GalpNAc4S-(1->4)-beta-D-GlcpA-(1->3)-beta-D-GalpNAc4S.
leukotriene A4 is used to produce Acetylglucosamine, beta-D-GlcA2S-(1->4)-alpha-D-GlcNAc6S-(1->4)-D-GlcA.
leucocyanidin is used to produce L-idopyranuronic acid.
leukotriene F4 is used to produce 4-aminobutanal, GalNAc.
leucyl group is used to produce leucocyanidin, sulfuric acid.
beta-D-Galp6S-(1->4)-beta-D-GlcpNAc6S-(1->3)-beta-D-Galp-(1->4)-beta-D-GlcpNAc6S-(1->3)-D-Galp is used to produce sulfuric acid; beta-D-Galp-(1->4)-beta-D-GlcpNAc6S-(1->3)-beta-D-Galp-(1->4)-beta-D-GlcpNAc6S-(1->3)-D-Galp [PMID 1522213, 1794986, 7213753, 9521684, 12888274].
beta-D-Galp-(1->4)-beta-D-GlcpNAc6S-(1->3)-beta-D-Galp-(1->4)-beta-D-GlcpNAc6S-(1->3)-D-Galp is used to produce D-Galactose; beta-D-GlcpNAc6S-(1->3)-beta-D-Galp-(1->4)-beta-D-GlcpNAc6S-(1->3)-D-Galp [PMID 1907800, 1928092, 5822067].
beta-D-GlcpNAc6S-(1->3)-beta-D-Galp-(1->4)-beta-D-GlcpNAc6S-(1->3)-D-Galp is used to produce N-Acetyl-D-galactosamine, beta-D-Galp-(1->4)-beta-D-GlcpNAc6S-(1->3)-D-Galp, sulfuric acid; beta-D-GlcpNAc-(1->3)-beta-D-Galp-(1->4)-beta-D-GlcpNAc6S-(1->3)-D-Galp [PMID 1463457, 3196333, 20232353].
beta-D-GlcpNAc-(1->3)-beta-D-Galp-(1->4)-beta-D-GlcpNAc6S-(1->3)-D-Galp is used to produce N-Acetyl-D-galactosamine; beta-D-Galp-(1->4)-beta-D-GlcpNAc6S-(1->3)-D-Galp [PMID 2971395].
beta-L-IdopA2S-(1->3)-beta-D-GalpNAc4S-(1->4)-beta-D-GlcpA-(1->3)-beta-D-GalpNAc4S is used to produce leukotriene E4, sulfuric acid.
beta-D-GalpNAc4S-(1->4)-beta-D-GlcpA-(1->3)-beta-D-GalpNAc4S is used to produce 4-aminobutanal, N-Acetylgalactosamine 4-sulfate, leukotriene F4, sulfuric acid.
alpha-D-GlcNAc6S-(1->4)-D-GlcA is used to produce alpha-D-GlcNAc-(1->4)-D-GlcA, sulfuric acid.
beta-D-GlcA-(1->4)-alpha-D-GlcNAc6S-(1->4)-D-GlcA is used to produce D-Glucuronic acid, alpha-D-GlcNAc6S-(1->4)-D-GlcA.
ARSB controls production of leukotriene F4, sulfuric acid.
GALNS controls production of beta-D-Galp-(1->4)-beta-D-GlcpNAc6S-(1->3)-beta-D-Galp-(1->4)-beta-D-GlcpNAc6S-(1->3)-D-Galp, sulfuric acid.
GLB1 controls production of D-Galactose; beta-D-GlcpNAc6S-(1->3)-beta-D-Galp-(1->4)-beta-D-GlcpNAc6S-(1->3)-D-Galp [PMID 1907800, 1928092, 5822067].
GNS controls production of alpha-D-GlcNAc-(1->4)-D-GlcA, sulfuric acid; beta-D-GlcpNAc-(1->3)-beta-D-Galp-(1->4)-beta-D-GlcpNAc6S-(1->3)-D-Galp [PMID 1463457, 3196333, 20232353].
GUSB controls production of D-Glucuronic acid, alpha-D-GlcNAc6S-(1->4)-D-GlcA.
HEXA controls production of N-Acetyl-D-galactosamine; beta-D-Galp-(1->4)-beta-D-GlcpNAc6S-(1->3)-D-Galp [PMID 2971395].
HGSNAT controls production of coenzyme A, leukotriene A4.
Each of HPSE, HPSE2 controls production of leucyl group.
HYAL1 controls production of 4-aminobutanal, GalNAc, N-Acetylgalactosamine 4-sulfate.
IDS controls production of leucocyanidin, leukotriene E4, sulfuric acid.
IDUA controls production of L-idopyranuronic acid, beta-D-GalpNAc4S-(1->4)-beta-D-GlcpA-(1->3)-beta-D-GalpNAc4S.
NAGLU controls production of Acetylglucosamine, beta-D-GlcA2S-(1->4)-alpha-D-GlcNAc6S-(1->4)-D-GlcA.
SGSH controls production of leucomycin, sulfuric acid.
acetyl-CoA reacts with leucomycin.

Genes (14): ARSB, GALNS, GLB1, GNS, GUSB, HEXA, HGSNAT, HPSE, HPSE2, HYAL1, IDS, IDUA, NAGLU, SGSH
Small molecules (28): 4-aminobutanal; Acetylglucosamine; D-Galactose; D-Glucuronic acid; GalNAc; L-idopyranuronic acid; N-Acetyl-D-galactosamine; N-Acetylgalactosamine 4-sulfate; acetyl-CoA; alpha-D-GlcNAc-(1->4)-D-GlcA; alpha-D-GlcNAc6S-(1->4)-D-GlcA; beta-D-Galp-(1->4)-beta-D-GlcpNAc6S-(1->3)-D-Galp; beta-D-Galp-(1->4)-beta-D-GlcpNAc6S-(1->3)-beta-D-Galp-(1->4)-beta-D-GlcpNAc6S-(1->3)-D-Galp; beta-D-Galp6S-(1->4)-beta-D-GlcpNAc6S-(1->3)-beta-D-Galp-(1->4)-beta-D-GlcpNAc6S-(1->3)-D-Galp; beta-D-GalpNAc4S-(1->4)-beta-D-GlcpA-(1->3)-beta-D-GalpNAc4S; beta-D-GlcA-(1->4)-alpha-D-GlcNAc6S-(1->4)-D-GlcA; beta-D-GlcA2S-(1->4)-alpha-D-GlcNAc6S-(1->4)-D-GlcA; beta-D-GlcpNAc-(1->3)-beta-D-Galp-(1->4)-beta-D-GlcpNAc6S-(1->3)-D-Galp; beta-D-GlcpNAc6S-(1->3)-beta-D-Galp-(1->4)-beta-D-GlcpNAc6S-(1->3)-D-Galp; beta-L-IdopA2S-(1->3)-beta-D-GalpNAc4S-(1->4)-beta-D-GlcpA-(1->3)-beta-D-GalpNAc4S; coenzyme A; leucocyanidin; leucomycin; leucyl group; leukotriene A4; leukotriene E4; leukotriene F4; sulfuric acid